Text mining of the figure suggests these Homo sapiens genes: MYC, GAPDH, ATG12, BNIP3

Caption: Activated MYC induces lymphomagenesis (depicted as a cluster of cells with neovasculature) via activation of genes involved in cell cycle progression, which increases metabolic demand. This demand is in part met by the upregulation of MYC target genes involved in energy metabolism. MYC also induces p53, which triggers apoptosis in the setting of nutrient deprivation, unless the autophagy pathway can be activated to fulfill the energetic needs of the MYC-transformed cancer cell. MYC is depicted to activate a small mitochondrial isoform of ARF known as “smARF,” which translocates into mitochondria, triggering autophagy. Hypoxia is depicted to increase ROS, which in turn increase the levels of HIF-1. HIF-1 induces BNIP3 and, with MYC, can induce GAPDH. Both BNIP3 and GAPDH have been shown to regulate autophagy (14, 17). In addition, ROS modulate ATG4, permitting induction of autophagy via ATG8 (). Autophagy occurs through assembly of cytoplasmic components within a membranous phagophore, which results in the formation of an autophagosome. A lysosome fuses with an autophagosome to form an autophagolysosome. In the report by Maclean and coworkers in this issue of the JCI, chloroquine is demonstrated to inhibit the final step in the autophagy pathway — the degradation/digestion of cargo within the autophagolysosome in order to provide recycled energy for the cell — thereby preventing MYC-mediated lymphomagenesis (4).
Paper: Antimalarial therapy prevents Myc-induced lymphoma. Chi V. Dang. J Clin Invest. 2008 Jan 2;118(1):15-17. PMC2147675, Figure 1
Pathway figure: Antimalarial therapy prevents Myc-induced lymphoma
